SSO1 (SGD:S000006153)
GO-CAM causal activity model. Organism: Saccharomyces cerevisiae S288C.

Annotated activities:
- SSO1 has SNAP receptor activity [PMID 16339720]
- SSO1 has SNAP receptor activity; input SEC9 [PMID 7954793]
- SSO1 has SNAP receptor activity; input SPO20 [PMID 10924463]
- SSO1 acts in maintenance of protein location in plasma membrane (transports or maintains localisation of YSP2; transports or maintains localisation of SIP3; transports or maintains localisation of LAM4; transports or maintains localisation of LAM4) [PMID 40291949]
- SSO1 acts in vesicle fusion [PMID 11001046]
- SSO1 acts in ascospore-type prospore assembly [PMID 19502581]
- SSO1 acts in ascospore formation [PMID 11839791]
- SSO1 has phosphatidic acid binding [PMID 19502581]
- SSO1 has phosphatidylinositol-3,4-bisphosphate binding [PMID 19502581]
- SSO1 has phosphatidylinositol-3,5-bisphosphate binding [PMID 19502581]
- SSO1 has phosphatidylinositol-4,5-bisphosphate binding [PMID 19502581]
Other statements:
- SSO1 (located in cell periphery) [PMID 26928762]
- SSO1 (located in fungal-type vacuole membrane) [PMID 19502581]
- SSO1 (located in plasma membrane) [PMID 16622836]
- SSO1 (located in prospore membrane) [PMID 19502581]
- SSO1 (part of SNARE complex) [PMID 9195974]